linoleate:oxygen 13-oxidoreductase
KEGG reaction R03626

[Equation]
Linoleate + Oxygen <=> (9Z,11E)-(13S)-13-Hydroperoxyoctadeca-9,11-dienoic acid

[Compounds]
* Oxygen (C00007, O2)
* Linoleate (C01595, C18H32O2)
* (9Z,11E)-(13S)-13-Hydroperoxyoctadeca-9,11-dienoic acid (C04717, C18H32O4)

[Substrate-product pairs]
* Linoleate / (9Z,11E)-(13S)-13-Hydroperoxyoctadeca-9,11-dienoic acid (RC00561)

[Pathways]
* Linoleic acid metabolism (map00591)
* Metabolic pathways (map01100)

[Enzymes]
* 1.99.2.2 Transferred to (EC 1.13.11.12)
* arachidonate 15-lipoxygenase (EC 1.13.11.33)

[Orthologs]
* lipoxygenase (LOX2S, K00454): Arabidopsis LOX3, LOX6, LOX4, LOX2
* arachidonate 15-lipoxygenase (ALOX15, K00460): human ALOX15

[Cross-references]
* RHEA: 22783
